Equation: desmethylxanthohumol + S-adenosyl-L-methionine = xanthohumol + S-adenosyl-L-homocysteine + H(+)
Left side:
- desmethylxanthohumol: CHEBI:80489; formula C20H20O5, charge 0; SMILES CC(C)=CCc1c(O)cc(O)c(C(=O)/C=C/c2ccc(O)cc2)c1O
- S-adenosyl-L-methionine [S-adenosyl-L-methionine zwitterion]: CHEBI:59789; formula C15H23N6O5S, charge 1; SMILES C[S+](CC[C@H]([NH3+])C(=O)[O-])C[C@H]1O[C@@H](n2cnc3c(N)ncnc32)[C@H](O)[C@@H]1O
Right side:
- xanthohumol: CHEBI:66331; formula C21H22O5, charge 0; SMILES COc1cc(O)c(CC=C(C)C)c(O)c1C(=O)/C=C/c1ccc(O)cc1
- S-adenosyl-L-homocysteine [S-adenosyl-L-homocysteine zwitterion]: CHEBI:57856; formula C14H20N6O5S, charge 0; SMILES Nc1ncnc2c1ncn2[C@@H]1O[C@H](CSCC[C@H]([NH3+])C(=O)[O-])[C@@H](O)[C@H]1O
- H(+) [hydron]: CHEBI:15378; formula H, charge 1; SMILES [H+]
Reaction SMILES (left to right): CC(C)=CCC1=C(O)C=C(O)C(C(=O)/C=C/C2=CC=C(O)C=C2)=C1O.C[S+](CC[C@H]([NH3+])C(=O)[O-])C[C@H]1O[C@@H](N2C=NC3=C2N=CN=C3N)[C@H](O)[C@@H]1O>>COC1=CC(O)=C(CC=C(C)C)C(O)=C1C(=O)/C=C/C1=CC=C(O)C=C1.NC1=NC=NC2=C1N=CN2[C@@H]1O[C@H](CSCC[C@H]([NH3+])C(=O)[O-])[C@@H](O)[C@H]1O.[H+]
Status: approved, chemically balanced.

Enzymes curated in Swiss-Prot (2 proteins, 1 organisms):
- Humulus lupulus (European hop): OMT1 (B0ZB55; physiological direction left-to-right; experimental; PMID:18223037); OMT2 (B0ZB56; physiological direction left-to-right; experimental; PMID:18223037)

Literature: PMID:18223037

Enzyme classification: EC 2.1.1.338, desmethylxanthohumol 6'-O-methyltransferase
Cross-references: MetaCyc RXN-7821; KEGG R08004
Rhea entry RHEA:51696.
